Organism: Thermus thermophilus

Sub-pathway: L-leucine from 3-methyl-2-oxobutanoate
Step 1 of 4: 2-isopropylmalate synthase, gene leuA, UniProt Q56216, EC 2.3.3.13
  3-methyl-2-oxobutanoate + acetyl-CoA + H2O = (2S)-2-isopropylmalate + CoA + H(+) [RHEA:21524]
  Cofactors: Mn(2+)
  Location: Cytoplasm
  Function: Catalyzes the condensation of the acetyl group of acetyl-CoA with 3-methyl-2-oxobutanoate (2-oxoisovalerate) to form 3-carboxy-3-hydroxy-4-methylpentanoate (2-isopropylmalate).
  Evidence for the pathway: by similarity
Step 3 of 4: 3-isopropylmalate dehydrogenase, gene leuB, UniProt P61495, EC 1.1.1.85
  (2R,3S)-3-isopropylmalate + NAD(+) = 4-methyl-2-oxopentanoate + CO2 + NADH [RHEA:32271]
  Cofactors: Mg(2+), Mn(2+)
  Location: Cytoplasm
  Function: Catalyzes the oxidation of 3-carboxy-2-hydroxy-4-methylpentanoate (3-isopropylmalate) to 3-carboxy-4-methyl-2-oxopentanoate. The product decarboxylates to 4-methyl-2 oxopentanoate.

Pathway: L-leucine biosynthesis (amino-acid biosynthesis) in Thermus thermophilus.
